MNXR107646: gentisate:oxygen 1,2-oxidoreductase (decyclizing)

Reaction: H(+) (MNXM1) + 3-maleylpyruvate (MNXM2190) = O2 (MNXM735438) + 2,5-dihydroxybenzoate (MNXM850)
Mass and charge balanced.
Compounds:
- H(+) (MNXM1; mnx:PROTON), H, charge 1, SMILES [H+]
- 3-maleylpyruvate (MNXM2190; chebi:16727), C7H4O6, charge -2, SMILES O=C([O-])/C=C\C(=O)CC(=O)C(=O)[O-]
- O2 (MNXM735438; chebi:15379), O2, charge 0, SMILES O=O
- 2,5-dihydroxybenzoate (MNXM850; chebi:58044), C7H5O4, charge -1, SMILES O=C([O-])C1=C(O)C=CC(O)=C1
EC numbers: 1.13.11.4 (gentisate 1,2-dioxygenase)

The same reaction in each source database:
- KEGG R02656 (gentisate:oxygen 1,2-oxidoreductase (decyclizing)): 2,5-Dihydroxybenzoate + Oxygen <=> Maleylpyruvate
- MetaCyc GENTISATE-12-DIOXYGENASE-RXN: gentisate + dioxygen => 3-maleylpyruvate + H+
- Rhea 18237: 2,5-dihydroxybenzoate + O2 = 3-maleylpyruvate + H(+)
- SABIO-RK 2552: O2 + 2,5-Dihydroxybenzoate = 3-Maleylpyruvate
- ModelSEED rxn01919 (Gentisate:oxygen 1,2-oxidoreductase (decyclizing); 2,5-dihydroxybenzoate dioxygenase; R02656; gentisate 1,2-dioxygenase; gentisate dioxygenase; gentisate oxygenase; gentisate:oxygen 1,2-oxidoreductase (decyclizing); gentisic acid oxidase): O2 + Gentisate = H+ + Maleylpyruvate
